EC 3.1.21.10: crossover junction endodeoxyribonuclease (BRENDA) (part 1 of 4)

Protein in Homo sapiens: studied in [Heyer 2004, Liu 2004, Osman 2007, Shimura 2008, Taylor 2008, BRENDA reference 694344, Lilley 2010, Rass 2010, Rass 2013, Matos 2014, Amangyeld 2014, Sarbajna 2014]; GEN1 (Q17RS7) [Lee 2015]; MUS81 (Q96NY9) [Zhou 2019]
Natural substrates and products in Homo sapiens: DNA + H2O -> ? [Heyer 2004]; cleavage of a four-way DNA junction by the human SLX1-SLX4 complex, overview [Lilley 2010]; substrate specificity of GEN1, and GEN1-Holliday junction complex structures, overview [Rass 2010]; DNA + H2O -> hydrolyzed DNA (the substrate spectrum of MUS81-EME1 comprises 3'-flaps (duplex DNA with a 3'-single-stranded flap), double-stranded three-way junctions that resemble replication forks, Holliday junction precursors, and fully ligated Holliday junctions. Slx1Slx4 cleaves splayed arm DNA substrates (a duplex with unpaired 3'- and 5'-overhangs on one side), 5'-flaps (duplex DNA with a 5'-single-stranded flap), replication forks, and Holliday junctionss) [Rass 2013]; DNA + H2O -> hydrolyzed DNA [Matos 2014]; DNA + H2O -> hydrolyzed DNA (the enzyme cleaves a variety of DNA structures including intact Holliday junction and nicked and gapped duplex DNAs generating double-strand breaks. MUS81-EME2 cleaves two strands among three strands present in an nicked duplex. MUS81-EME2 preferentially cleaves nicked duplexes lacking a 5'-phosphate at the nick) [Amangyeld 2014]; DNA + H2O -> hydrolyzed DNA (in contrast to GEN1, MUS81-EME1 cleaves intact Holliday junctions poorly (preferring nicked Holliday junctions, 3'-flaps, and replication fork structures as its DNA substrates). SLX1-SLX4 and MUS81-EME1 cooperatively cleave Holliday junctions by a nick and counter-nick mechanism) [Sarbajna 2014]
Substrates and products in Homo sapiens: DNA + H2O -> ? (intriguing substrate preference for nicked Holliday junctions and D-loops, generating crossovers) [Heyer 2004]; DNA + H2O -> ? (Holliday structure, RAD51C involved in HJ processing, catalysis of HJ resolution and ATP-dependent branch migration) [Liu 2004]; X12, nX12, 3'flap - EcME is able to convert all three substrates to linear duplex product [Taylor 2008]; nX12 junction in single-stranded DNA + H2O -> ? [Taylor 2008]; X12 junction in single-stranded DNA + H2O -> ? [Taylor 2008]; Holliday junction in DNA + H2O -> ? (GEN1 resolves Holliday junctions by the introduction of symmetrically related cuts across the junction point, to produce nicked duplex products in which the nicks can be readily ligated, GEN1 leaves ligatable nicks after symmetrical cleavage) [BRENDA reference 694344]; Holliday junction X0 + H2O -> ? (GEN1 cuts the immobile junction X0 at a unique site located one nucleotide to the 3' side of the junction point) [BRENDA reference 694344]; 3'-flapped junction in DNA + H2O -> ? [Amangyeld 2014]; intact Holliday junction + H2O -> ? [Amangyeld 2014]; DNA + H2O -> ? (GEN1 contains a chromodomain as an additional DNA interaction site. The GEN1 chromodomain directly contacts DNA and its truncation severely hampers GEN1's catalytic activity) [Lee 2015]; DNA + H2O -> ? (the enzyme uses multivalency to keep the Holliday junction dynamic) [Zhou 2019]
Metals and ions in Homo sapiens: Co2+ (low stimulation of activity at 0.25 mM) [Amangyeld 2014]; Mg2+ (optimum concentration bewtween 0.5 and 2 mM) [Amangyeld 2014]; Mn2+ (optimum concentration bewtween 0.25 and 0.5 mM) [Amangyeld 2014]; not activated by Ca2+ and Zn2+ [Amangyeld 2014]
KM in Homo sapiens: 0.00000052 mM for intact Holliday junction (in 25 mM Tris-HCl, pH 8.0, 1 mM MgCl2, 0.2 mM dithiothreitol, at 37°C) [Amangyeld 2014]; 0.00000102 mM for 3'-flapped junction in DNA (in 25 mM Tris-HCl, pH 8.0, 1 mM MgCl2, 0.2 mM dithiothreitol, at 37°C) [Amangyeld 2014]
kcat in Homo sapiens: 0.0047 s-1 for X12 junction in single-stranded DNA (like nX12, without the nick at the cross-over point) [Taylor 2008]; 0.12 s-1 for 3'-flapped junction in DNA (the 3'flap substrate contains 50 bp of duplex DNA, a central nick, and 25 bases of single-stranded DNA) [Taylor 2008]; 0.18 s-1 for nX12 junction in single-stranded DNA (the nX12 substrate has four 25-bp duplex DNA arms, with a 12-bp homologous core that allows branch migration of the junction, and contains a nick at the cross-over point) [Taylor 2008]; 0.037 s-1 for intact Holliday junction (in 25 mM Tris-HCl, pH 8.0, 1 mM MgCl2, 0.2 mM dithiothreitol, at 37°C) [Amangyeld 2014]; 0.354 s-1 for 3'-flapped junction in DNA (in 25 mM Tris-HCl, pH 8.0, 1 mM MgCl2, 0.2 mM dithiothreitol, at 37°C) [Amangyeld 2014]
kcat/KM in Homo sapiens: 71830 mM-1 s-1 for intact Holliday junction (in 25 mM Tris-HCl, pH 8.0, 1 mM MgCl2, 0.2 mM dithiothreitol, at 37°C) [Amangyeld 2014]; 346300 mM-1 s-1 for 3'-flapped junction in DNA (in 25 mM Tris-HCl, pH 8.0, 1 mM MgCl2, 0.2 mM dithiothreitol, at 37°C) [Amangyeld 2014]
Function in Homo sapiens: recognition and manipulation of junction structure, overview [Lilley 2010]; physiological function (four-way DNA Holliday junctions are resolved into duplex species by the action of the junction-resolving enzymes, nucleases selective for the structure of helical branchpoints. Mechanism of structural selectivity of these enzymes, overview) [Lilley 2010]; GEN1 is a monomeric 5'-flap endonuclease. The unique feature of GEN1 that distinguishes it from other Rad2/XPG nucleases is its ability to dimerize on Holliday junctions [Rass 2010]; physiological function (Holliday junction resolution is essential for chromosome segregation at meiosis and the repair of stalled/collapsed replication forks in mitotic cells. Resolution by introduction of symmetrically related nicks in two strands at, or close to, the junction point. Structural basis and mechanism of Holliday junction resolution by the human GEN1 protein, overview) [Rass 2010]; physiological function (resolvase-mediated Holliday junction resolution safeguards chromosome segregation) [Matos 2014]; malfunction (the absence of SLX4 and BLM, or SLX4 and GEN1, is synthetically lethal in undamaged human cells) [Sarbajna 2014]; physiological function (BLM, SLX4, MUS81, and GEN1 cooperate in replication fork maintenance. BTR, SLX-MUS, and GEN1 are important for chromosome stability and faithful chromosome segregation) [Sarbajna 2014]
Localisation in Homo sapiens: nucleus [Liu 2004, Matos 2014]; cytoplasm [Matos 2014]
Source tissue in Homo sapiens: HeLa cell [Liu 2004, BRENDA reference 694344]; ATRkd cell [Shimura 2008]; fibroblast (PSNG13, Bloom's syndrome-associated, BLM, helicase-deficient fibroblasts, PSNF5, BLM-complemented fibroblasts) [Shimura 2008]; GM00037 cell [Shimura 2008]; GM01492 cell [Shimura 2008]; HCT-116 cell [Shimura 2008]; HEK-293 cell [Lilley 2010]
Post-translational modification in Homo sapiens: cleavage activity of Mus81 is strictly regulated, part of this regulation occurs through post-translational modifications of Mus81 [Osman 2007]
Variants in Homo sapiens: D307A (D307 is critical for catalysis) [Taylor 2008]; D338A/D339A (mutant, lacking potential catalytic residues) [Taylor 2008]
Subunits in Homo sapiens: heterodimer [Osman 2007]; heterodimer (one molecule of EcMus81 and one molecule of EcEme1) [Taylor 2008]; tetramer [Taylor 2008]; monomer (GEN1 protein contains the XPG-N, XPG-I, and helix-hairpin-helix domains essential for nuclease activity, linked to a C-terminal tail region that appears to be naturally disordered) [Rass 2010]; monomer (GEN1) [Rass 2013]; heterodimer (hMus81-Eme1) [Zhou 2019]
Molecular weight in Homo sapiens: 82000 Da (determined by gel filtration using a 3 microM EcME solution, heterodimer) [Taylor 2008]; 140000 Da (determined by gel filtration using a 88 microM EcME solution, heterotetramer) [Taylor 2008]
pH optimum in Homo sapiens: 8 (endonuclease assay on pAT25) [Taylor 2008]; 8 (ligation assay) [Taylor 2008]; 7.5-8.5 [Amangyeld 2014]
Temperature optimum in Homo sapiens: 37 °C (endonuclease assay on pAT25) [Taylor 2008]; 37 °C (ligation assay) [Taylor 2008]; 37 °C (assay at) [Lilley 2010]
Thermal stability in Homo sapiens: 30-37 °C (MUS81-EME2 is more stable at 30°C than 37°C, but remains active at 37°C up to 30 min of incubation) [Amangyeld 2014]
Crystal structure in Homo sapiens: resolving enzymes bound to DNA junctions, X-ray diffraction structure determination and analysis [Lilley 2010]; crystal structure of human HJ resolvase GEN1 complexed with DNA at 3.0 A resolution [Lee 2015]
Cloning in Homo sapiens: overexpression in a baculovirus system [Liu 2004]; for expression in Escherichia coli [Osman 2007]; amino acids 260-551 for Mus81 and amino acids 244-571 for Eme1 are cloned for expression in Escherichia coli, the complex is named EcME [Taylor 2008]; carboxy-terminal His-tagged GEN1 is expressed in Escherichia coli [BRENDA reference 694344]; expressed in Escherichia coli BL21-Codon plus (DE3) RIL cells [Amangyeld 2014]
Purification in Homo sapiens: EcME is purified to apparent homogeneity through affinity chromatography, ion exchange, and gel filtration steps [Taylor 2008]; carboxy-terminal His-tagged GEN1 is purified using HisTrap column chromatography, heparin column chromatography, ssDNA column chromatography, and MonoS column chromatography [BRENDA reference 694344]; Ni2+-NTA column chromatography and heparin column chromatography [Amangyeld 2014]
Application in Homo sapiens: medicine (its deficiency may lead to genome instability and cancer) [Osman 2007]
Names used in Homo sapiens: Mus81-Eme1 [Heyer 2004]; mammalian HJ resolvase [Liu 2004]; RAD51C [Liu 2004]; crossover junction endodeoxyribonuclease [Osman 2007, Shimura 2008]; HJ resolvase [Osman 2007, Matos 2014, Amangyeld 2014]; Mus81 [Osman 2007, Shimura 2008, Rass 2013]; Mus81-Eme1/Mms4 [Osman 2007]; Mus81 endonuclease [Shimura 2008]; Mus81 nuclease [Shimura 2008]; Mus81-Eme1 endonuclease [Taylor 2008]; GEN1 [BRENDA reference 694344, Rass 2013, Matos 2014, Sarbajna 2014, Lee 2015]; Holliday junction resolvase [BRENDA reference 694344, Rass 2013, Matos 2014, Amangyeld 2014]; phage T7 endonuclease I [Lilley 2010]; phage T7 junction-resolving enzyme endonuclease I [Lilley 2010]; GEN1 protein [Rass 2010]; GEN1 is a member of the Rad2/XPG nuclease family [Rass 2010]; Eme1 [Rass 2013]; HJ-resolving nuclease [Rass 2013]; Slx1 [Rass 2013]; Slx4 [Rass 2013]; MUS81-EME2 [Amangyeld 2014]; BLM-topoisomerase IIIalpha-RMI1-RMI2 complex [Sarbajna 2014]; BTR complex [Sarbajna 2014]; HJ-resolving enzyme [Sarbajna 2014]; Holliday junction processing enzyme [Sarbajna 2014]; SLX-MUS complex [Sarbajna 2014]; SLX1-SLX4-MUS81-EME1 complex [Sarbajna 2014]; Holliday junction resolvase GEN1 [Lee 2015]; hMus81 [Zhou 2019]

Protein in Escherichia coli: studied in [Fogg 1999, Chan 1998, Iwasaki 1991, Takahagi 1994, White 1997b, Ariyoshi 1994, Muranova 2003, Sha 2002, Garcia 2006, Kepple 2005, Baharoglu 2008, Zhang 2010, Rass 2013, Matos 2014, Zhou 2019]; the enzyme RusA resolvase is encoded by a cryptic rusA gene of the defective pyrophage DLP12 [Bolt 2000]; rusA (P0AG74) [Macmaster 2006]; ruvC (P0A814) [Shah 1994]
Natural substrates and products in Escherichia coli: DNA + H2O -> hydrolyzed DNA (holliday structure) [Fogg 1999, Chan 1998, Iwasaki 1991, Takahagi 1994, White 1997b, Ariyoshi 1994]; RuvA also stimulates RuvB helicase activity [Baharoglu 2008]; RusA cleaves Holliday junctions with high specificity and efficiency, and has comparatively little activity on other forms of branched DNAs unless these can adopt a four-way branched configuration mimicking a Holliday junction [Zhang 2010]; DNA + H2O -> hydrolyzed DNA [Matos 2014]
Substrates and products in Escherichia coli: DNA + H2O -> hydrolyzed DNA (optimal sequence for cleavage: A equally well as T - TT - cutting site- C better than G or A, fastest when cleavage occurs at point of strand exchange, cleavage still possible 1 nucleotide 3' of this position when directed by the sequence, Y-junctions containing the sequence are cleavable) [Fogg 1999]; DNA junction RC1 + H2O -> ? [Fogg 1999]; DNA junction RC1(1,3') + H2O -> ? [Fogg 1999]; DNA junction RC1(2,3') + H2O -> ? [Fogg 1999]; DNA + H2O -> hydrolyzed DNA (sequence specificity: cleavage 5' of a CC-dinucleotide, binds weakly to linear duplex DNA) [Chan 1998]; DNA + H2O -> hydrolyzed DNA (at low concentrations the enzyme binds preferentially to the junction, in high concentrations it binds nonspecifically to any part of the DNA) [Iwasaki 1991]; DNA + H2O -> hydrolyzed DNA (DNA topology rather than a sequence determine the cleavage site) [Iwasaki 1991]; DNA + H2O -> hydrolyzed DNA (nicks the ssDNA strands across the junction at symmetrical positions within the homologous arms) [Iwasaki 1991, Takahagi 1994, Ariyoshi 1994]; DNA + H2O -> hydrolyzed DNA (sequence specific: 5'- ATT - cleavage site - G-3', substrate: homologous core of 12 bp between the arms is required for cleavage but not for binding of the enzyme to the substrate, cleaves also Y-junctions with homologous core) [Takahagi 1994]; DNA + H2O -> hydrolyzed DNA [White 1997b]; DNA + H2O -> hydrolyzed DNA (cleavage at or near the point of strand exchange) [Ariyoshi 1994]; DNA + H2O -> hydrolyzed DNA (digestion of Bowtie junctions, Holliday junctions analogue containing 5',5' and 3',3' linkages in its crossover strands. The enzyme cleaves antiparralel junctions much more efficiently than parallel junctions where the protein can bind only one site at a time. The presence of two binding sites leads to communication between the two subunits of the enzyme to increase its activity) [Sha 2002]; DNA + H2O -> ? (catalytic centre: Asp70, Asp72 and Asp91) [Bolt 2000]; DNA + H2O -> ? (Holliday structure HJ-1) [Garcia 2006]; DNA + H2O -> ? (Holliday structure HJbm4) [Garcia 2006]; DNA + H2O -> ? (holliday structure) [Kepple 2005]; Holliday junctions in DNA + H2O -> ? [Baharoglu 2008]; DNA + H2O -> ? (RuvC binding induces a twofold symmetrical X-shaped Holliday junction structure with two alternative conformers. The enzyme uses multivalency to keep the Holliday junction dynamic) [Zhou 2019]; duplex DNA -> ? [Shah 1994]; synthetic Holliday junction X10 -> ? (synthetic DNA junction, containing the original 12 base pair core of homology, in which the region of homology is extended to a length of 10 base pairs) [Shah 1994]
Substrates and products in Escherichia coli: synthetic Holliday junction X12 -> ? (synthetic DNA junction, containing the original 12 base pair core of homology, in which the region of homology is extended to a length of 12 base pairs) [Shah 1994]; synthetic Holliday junction X26 -> ? (synthetic DNA junction, containing the original 12 base pair core of homology, in which the region of homology is extended to a length of 26 base pairs) [Shah 1994]
Metals and ions in Escherichia coli: Mg2+ (reduces binding of Rus A to the junction) [Chan 1998]; Ca2+ (cannot replace Mn2+) [Iwasaki 1991]; Mg2+ (required for activation) [Iwasaki 1991, Takahagi 1994]; Zn2+ (cannot replace Mn2+) [Iwasaki 1991]; Ca2+ (poor substitute for Mg2+) [Takahagi 1994]; Co2+ (at 25 mM moderately effective for activity) [Takahagi 1994]; Mg2+ (optimum: 8-25 mM, binding per se is independent of Mg2+, cleavage mechanism depends on Mg2+) [Takahagi 1994]; Mn2+ (can substitute for Mg2+, but is required in higher amounts) [Takahagi 1994]; Zn2+ (poor substitute for Mg2+) [Takahagi 1994]; divalent cations (required for activation) [Ariyoshi 1994]; Mg2+ [Ariyoshi 1994, Macmaster 2006]; Mg2+ (optimal concentration: 10 mM) [Bolt 2000]; Mg2+ (the enzyme binds to stacked-X junctions in the presence of cations, in the absence of cations the enzyme binds to square-planar junctions) [Kepple 2005]; spermidine [Kepple 2005]; Mg2+ (10 mM used in assay conditions) [Shah 1994]; Mn2+ (Mn2+ substitutes as an efficient cofactor for cleavage by the enzyme, but does not stimulate resolution activity) [Shah 1994]
Inhibitors (-) in Escherichia coli: KCl (reduces activity 10fold at a concentration of 200 mM) [Takahagi 1994]; potassium glutamate (reduces activity 10fold at a concentration of 200 mM) [Takahagi 1994]; WRWYCR (inhibits junction cleavage) [Kepple 2005]
kcat in Escherichia coli: 0.0000047 s-1 for DNA junction RC1(2,3') [Fogg 1999]; 0.000566 s-1 for DNA junction RC1(1,3') [Fogg 1999]; 0.00416 s-1 for DNA junction RC1 [Fogg 1999]
Function in Escherichia coli: malfunction (strains lacking RuvABC are inviable and accumulate Holliday junctions that interfere with growth and division of the cells) [Zhang 2010]; the RegG pathway is no alternative to the RuvABC pathway for resoling Holliday junctions, since the RecG pathway is very ineffective at removing junctions. A major function of RecG is to curb potentially pathological replication initiated via PriA protein at sites remote from oriC [Zhang 2010]; physiological function (RuvABC resolves Holliday junctions, with RuvAB driving branch migration and RuvC catalyzing junction cleavage) [Zhang 2010]; physiological function (RuvC cleaves Holliday junctions by the introduction of two symmetrically related nicks. The enzyme also cuts branched DNA intermediates that originate directly from blocked replication forks, targeting them for origin-independent replication restart) [Rass 2013]
Variants in Escherichia coli: K76Q (failure of the mutant enzyme to promote DNA repair) [Bolt 2000]; K76R (failure of the mutant enzyme to promote DNA repair) [Bolt 2000]; N73A (mutant enzyme with 20% of the wild-type activity at 50 nM protein concentration) [Bolt 2000]; R69A (failure of the mutant enzyme to promote DNA repair) [Bolt 2000]; R69Q (failure of the mutant enzyme to promote DNA repair) [Bolt 2000]; D70N (catalytically inactive mutant) [Macmaster 2006]; E68G/H136R (the mutation affects octamer formation, DNA binding, and the stimulation of RuvB helicase activity) [Baharoglu 2008]; H29R/E40G/E68G/K129E/F140S/S177G/D184N (the mutation affects octamer formation, DNA binding and the stimulation of RuvB helicase activity) [Baharoglu 2008]; H29R/E40G/Q58R/K129E/F140S/S177G/D184N (the mutation affects octamer formation, DNA binding and the stimulation of RuvB helicase activity) [Baharoglu 2008]; N79D/N100D (the mutation affects octamer formation, DNA binding and the stimulation of RuvB helicase activity) [Baharoglu 2008]; RusA restores viability to polA, dam, and uvrD mutant cells lacking RuvABC [Zhang 2010]
Subunits in Escherichia coli: dimer (homodimer) [Fogg 1999, Chan 1998, Iwasaki 1991]; dimer (2 * 19000) [Iwasaki 1991]; dimer (homodimer, 2 * 121930-135000, sedimentation and multi-angle light scattering) [Garcia 2006]; dimer (DTT reverses interactions between the enzyme and Holliday junction) [Kepple 2005]; dimer [Macmaster 2006, Zhou 2019]; octamer (active enzyme, in the presence of Mg2+, SDS-PAGE) [Baharoglu 2008]; tetramer (SDS-PAGE) [Baharoglu 2008]
Molecular weight in Escherichia coli: 19000 Da (2 * 19000) [Iwasaki 1991]; 40000 Da (gel filtration) [Iwasaki 1991]; 18600 Da (calculation from amino acid sequence) [Ariyoshi 1994]
pH optimum in Escherichia coli: 7-9 [Takahagi 1994]; 8 (in the presence of Mn2+, resolution activity is optimal at physiological pH (about 8.0)) [Shah 1994]; 10 (in Mg2+-dependent reactions, resolution is greatest at pH 10.0) [Shah 1994]
Temperature optimum in Escherichia coli: 65 °C [Shah 1994]
Temperature range in Escherichia coli: 37-65 °C (the optimum temperature for resolution is 65°C, with 70% of the substrate resolved within 15 min. At 37°C, less than 5% resolution is observed after 15 min, rising to a maximum level of resolution of 35% after 3 h) [Shah 1994]
Storage in Escherichia coli: -20°C [Iwasaki 1991]
Crystal structure in Escherichia coli: three distinct crystal forms, form I: triclinic space group P1, resolution: 4 A, form II: not grown to a size sufficient for X-ray diffraction, form III: monoclinic space group P2-1, resolution: 2.5 A [Ariyoshi 1994]; hanging-drop method, 2.1 A resolution [Muranova 2003]; the structures of RusA-D70N and RusA-D70N-DNA complex are determined at resolutions of 1.2 A and 3.1 A, respectively [Macmaster 2006]
Cloning in Escherichia coli: expression of MBP-RuvC in Escherichia coli strain ER2508 [Garcia 2006]; expressed in Escherichia coli [Baharoglu 2008]
Purification in Escherichia coli: RuvC [Fogg 1999, Iwasaki 1991]; RusA [Chan 1998]; highly purified, 99% pure [Iwasaki 1991]; highly purified [Ariyoshi 1994]; gel filtration of MBP-RuvC [Garcia 2006]
Names used in Escherichia coli: Holliday junction resolvase RusA [Muranova 2003]; RuvC Holliday junction resolvase [Sha 2002]; RusA [Bolt 2000, Baharoglu 2008]; RusA Holliday junction resolvase (the enzyme is encoded by a cryptic rusA gene of the defective pyrophage DLP12) [Bolt 2000]; Holliday junction resolvase [Garcia 2006, Baharoglu 2008, Zhang 2010, Rass 2013, Matos 2014, Shah 1994]; MBP-RuvC [Garcia 2006]; RuvC [Garcia 2006, Rass 2013, Matos 2014, Zhou 2019, Shah 1994]; RuvC junction resolvase [Kepple 2005]; RuvC resolvase [Kepple 2005]; RusA Holliday junction resolvase [Macmaster 2006]; HJ resolvase [Baharoglu 2008, Matos 2014]; RuvABC complex (resolves Holliday junctions to produce recombinant molecules) [Baharoglu 2008]; ruvABC [Zhang 2010]; HJ-resolving nuclease [Rass 2013]

Protein in Saccharomyces cerevisiae: studied in [Symington 1985, White 1997b, Fogg 2000, Cromie 2006, Osman 2007, Ehmsen 2008, BRENDA reference 694344, Blanco 2010, Agmon 2011, Rass 2013, Matos 2014, Mukherjee 2014]; fission yeast [Heyer 2004]; different strains [Ashton 2011]; YEN1 (P40028) [Oelmezer 2016]
Natural substrates and products in Saccharomyces cerevisiae: DNA + H2O -> hydrolyzed DNA (holliday structure) [Symington 1985, White 1997b]; DNA + H2O -> ? [Heyer 2004]; DNA + H2O -> hydrolyzed DNA [Matos 2014]; DNA + H2O -> hydrolyzed DNA (the enzyme requires inherent rotational flexibility in DNA junctions for optimal catalysis. Recognition of 3'-flap and nicked Holliday junction substrates involves induction of a sharp bend with a 100° angle between two duplex DNA arms) [Mukherjee 2014]
Substrates and products in Saccharomyces cerevisiae: DNA + H2O -> hydrolyzed DNA (specifically cleaves Holliday junctions, e.g. in bacteriophage G4 figure-8 molecules, cleavage at either of two sites present in the stem of the cruciform, not at the end of the stem) [Symington 1985]; DNA + H2O -> hydrolyzed DNA [White 1997b]; DNA + H2O -> hydrolyzed DNA (the enzyme makes sequential cleavages in DNA junctions within the lifetime of the complex. The cleavage at a given site is accelerated by a factor of 5-10 when it occurs subsequently to the initial cleavage, thereby facilitating productive paired resolution cleavages) [Fogg 2000]; DNA + H2O -> ? (intriguing substrate preference for nicked Holliday junctions and D-loops, generating crossovers) [Heyer 2004]; 3'-flapped junction in DNA + H2O -> ? [Ehmsen 2008]; D-loop junction in DNA + H2O -> ? [Ehmsen 2008]; class I substrates reflect low Km and high kcat and include the nicked Holliday junction, 3'-flapped and replication fork-like structures [Ehmsen 2008]; class II substrates share low Km but low kcat relative to class I substrates and include the D-loop and partial Holliday junction [Ehmsen 2008]; class III substrates are defined by splayed Y junctions having high Km and low Kcat [Ehmsen 2008]; nXO12 junction in single-stranded DNA + H2O -> ? [Ehmsen 2008]; pXO12-3' junction in single-stranded DNA + H2O -> ? [Ehmsen 2008]; replication fork-like junction in DNA + H2O -> ? [Ehmsen 2008]; splayed Y junction in DNA + H2O -> ? [Ehmsen 2008]; Holliday junction in DNA + H2O -> ? (Yen1 resolves Holliday junctions by the introduction of symmetrically related cuts across the junction point, to produce nicked duplex products in which the nicks can be readily ligated, Yen1 leaves ligatable nicks after symmetrical cleavage) [BRENDA reference 694344]; Holliday junction X0 + H2O -> ? (Yen1 cuts the immobile junction X0 at a unique site located one nucleotide to the 3' side of the junction point) [BRENDA reference 694344]; DNA + H2O -> ? [Blanco 2010]
Metals and ions in Saccharomyces cerevisiae: Mg2+ [Ehmsen 2008]; Mn2+ [Ehmsen 2008]
KM in Saccharomyces cerevisiae: 0.0000012 mM for D-loop junction in DNA [Ehmsen 2008]; 0.0000031 mM for nXO12 junction in single-stranded DNA [Ehmsen 2008]; 0.0000055 mM for 3'-flapped junction in DNA [Ehmsen 2008]; 0.0000056 mM for pXO12-3' junction in single-stranded DNA [Ehmsen 2008]; 0.0000073 mM for replication fork-like junction in DNA [Ehmsen 2008]; 0.0000304 mM for splayed Y junction in DNA [Ehmsen 2008]
kcat in Saccharomyces cerevisiae: 0.09 s-1 for D-loop junction in DNA [Ehmsen 2008]; 0.26 s-1 for splayed Y junction in DNA [Ehmsen 2008]; 0.32 s-1 for pXO12-3' junction in single-stranded DNA [Ehmsen 2008]; 0.97 s-1 for 3'-flapped junction in DNA [Ehmsen 2008]; 1.2 s-1 for nXO12 junction in single-stranded DNA [Ehmsen 2008]; 1.35 s-1 for replication fork-like junction in DNA [Ehmsen 2008]
Specific activity in Saccharomyces cerevisiae: 0.00000583 µmol/min/mg [Symington 1985]
Function in Saccharomyces cerevisiae: malfunction (yen1DELTA mutants are repair-proficient. Yen1DELTA mus81ELTA double mutant displays a more severe repair-defective phenotype than the mus81DELTA mutant. Yen1DELTA cells do not exhibit any obvious sensitivity to DNA-damaging agents like the wild-type, whereas yen1DELTA mus81DELTA double mutants are exquisitely sensitive to a variety of DNA-damaging agents that disturb replication fork progression. Yen1DELTA mus81DELTA cells show a hypersensitivity to all agents for which the mus81DELTA single mutant is sensitive: hydroxyurea, 4-nitroquinoline 1-oxide, phleomycin, camptothecin, UV-light, nitrogen mustard and cisplatin. Neither the yen1DELTA or mus81DELTA single mutants nor the yen1DELTA mus81DELTA double mutant show any sensitivity to ionizing radiation up to 200 Gy. Yen1DELTA sgs1DELTA cells are viable and exhibit a similar methyl methanesulfonate, hydroxyurea and 4-nitroquinoline 1-oxide-sensitivity to that observed with the sgs1DELTA single mutant. Toxic recombination intermediates accumulate in the absence of Yen1 and Mus81. After methyl methanesulfonate treatment, yen1DELTA mus81DELTA double mutants arrest with a G2 DNA content and unsegregated chromosomes. Overexpression of Yen1 partially rescues the methyl methanesulfonate sensitivity of mus81DELTA, Yen1 is the only member of the Rad2 family of nucleases that can complement mus81 defects. Yen1ELTA mus81ELTA double mutants are synthetically sick: 15-20 min increase in the duration of the cell cycle of yen1DELTA mus81DELTA double mutants compared with wild-type, yen1DELTA or mus81DELTA cells growing in YPD. Constitutive expression of Yen1-3xHA, but not the catalytically dead version of Yen1, reduces the doubling time of the yen1DELTA mus81DELTA mutant to wild-type levels) [Blanco 2010]; physiological function (Yen1 and Mus81-Mms4 provide alternative and/or overlapping pathways for the repair of methyl methanesulfonate-induced DNA lesions. Yen1 can act upon recombination/repair intermediates that arise in MUS81-defective cells following replication fork damage) [Blanco 2010]; physiological function (the Sgs1-Top3-Rmi1 complex constitutes the main pathway for the processing of Holliday junction-containing homologous recombination repair intermediates but that Mus81-Mms4 can also resolve these intermediates. These intermediates are slowly resolved at the restrictive temperature, revealing a redundant resolution activity when Rmi1 is impaired. This resolution depends on Mus81-Mms4 but not on either Slx1-Slx4 or another HJ resolvase, Yen1) [Ashton 2011]
Function in Saccharomyces cerevisiae: malfunction (yeast strains deleted for both YEN1 and MMS4 show a reduction in growth rate, and are very sensitive to DNA-damaging agents. Yeast cells are unable to carry out meiosis in the absence of both resolvases) [Agmon 2011]; physiological function (Holliday junctions need to be resolved to allow chromosome segregation, they are formed during homologous recombination. Both Yen1 and Mms4/Mus81 play important but not identical roles during vegetative growth and in meiosis. Yen1 and Mms4/Mus81 act as alternative resolvases for recombination events in meiosis, and the activity of at least one of them is essential to ensure proper meiosis and sporulation) [Agmon 2011]; malfunction (loss of Mus81 activity sensitizes yeast cells to a large panel of agents whose effects inhibit RF progression, including methyl methanesulfonate, UV light, camptothecin, hydroxyurea, and DNA cross-linking agents) [Rass 2013]; physiological function (resolvase-mediated Holliday junction resolution safeguards chromosome segregation) [Matos 2014]; physiological function (replication intermediates that escape Dna2 activity are processed by Holliday junction resolvase Yen1. Yen1 provides a downstream survival pathway, along which toxic DNA intermediates that arise when the Dna2 helicase activity fails to respond adequately to replication fork stalling are resolved) [Oelmezer 2016]
Localisation in Saccharomyces cerevisiae: mitochondrion [White 1997b]; nucleus [White 1997b, Matos 2014]; cytoplasm [Matos 2014]
Post-translational modification in Saccharomyces cerevisiae: cleavage activity of Mus81 is strictly regulated, part of this regulation occurs through post-translational modifications of Mus81 [Osman 2007]; phosphoprotein [Ehmsen 2008]

References:
[Symington 1985] Symington, L.S.; Kolodner, R. Partial purification of an enzyme from Saccharomyces cerevisiae that cleaves Holliday junctions (1985), Proc. Natl. Acad. Sci. USA, 82, 7247-7251.
[Fogg 1999] Fogg, J.M.; Schofield, M.J.; White, M.F.; Lilley, D.M.J. Sequence and functional-group specificity for cleavage of DNA junctions by RuvC of Escherichia coli (1999), Biochemistry, 38, 11349-11358.
[Chan 1998] Chan, S.N.; Vincent, S.D.; Lloyd, R.G. Recognition and manipulation of branched DNA by the RusA holliday junction resolvase of Escherichia coli (1998), Nucleic Acids Res., 26, 1560-1566.
[Iwasaki 1991] Iwasaki, H.; Takahagi, M.; Shiba, T.; Nakata, A.; Shinagawa, H. Escherichia coli RuvC protein is an endonuclease that resolves the holliday structure (1991), EMBO J., 10, 4381-4389.
[Takahagi 1994] Takahagi, M.; Iwasaki, H.; Shinagawa, H. Structural requirements of substrate DNA for binding to and cleavage by RuvC, a holliday junction resolvase (1994), J. Biol. Chem., 269, 15132-15139.
[White 1997b] White, M.F.; Lilley, D.M.J. A holliday junction endonuclease from fission yeast (1997), Biochem. Soc. Trans., 25, S645.
[Ariyoshi 1994] Ariyoshi, M.; Vassylyev, D.; Iwasaki, H.; Fujishima, A.; Shinagawa, H.; Morikawa, K. Preliminary chrystallographic study of Escherichia coli RuvC protein (1994), J. Mol. Biol., 241, 281-282.
[Muranova 2003] Muranova, T.A.; Sedelnikova, S.E.; Leonard, P.M.; Pasquo, A.; Bolt, E.L.; Lloyd, R.G.; Rafferty, J.B. Crystallization of RusA Holliday junction resolvase from Escherichia coli (2003), Acta Crystallogr. Sect. D, 59, 2262-2264.
[Fogg 2000] Fogg, J.M.; Schofield, M.J.; Declais, A.C.; Lilley, D.M. Yeast resolving enzyme CCE1 makes sequential cleavages in DNA junctions within the lifetime of the complex (2000), Biochemistry, 39, 4082-4089.
[Sha 2002] Sha, R.; Liu, F.; Iwasaki, H.; Seeman, N.C. Parallel symmetric immobile DNA junctions as substrates for E. coli RuvC Holliday junction resolvase (2002), Biochemistry, 41, 10985-10993.
[Bolt 2000] Bolt, E.L.; Sharples, G.J.; Lloyd, R.G. Analysis of conserved basic residues associated with DNA binding (Arg69) and catalysis (Lys76) by the RusA holliday junction resolvase (2000), J. Mol. Biol., 304, 165-176.
[Heyer 2004] Heyer, W.D. Recombination: Holliday Junction resolution and crossover formation (2004), Curr. Biol., 14, R56-R58.
[Garcia 2006] Garcia, A.D.; Otero, J.; Lebowitz, J.; Schuck, P.; Moss, B. Quaternary structure and cleavage specificity of a poxvirus holliday junction resolvase (2006), J. Biol. Chem., 281, 11618-11626.
[Kepple 2005] Kepple, K.V.; Boldt, J.L.; Segall, A.M. Holliday junction-binding peptides inhibit distinct junction-processing enzymes (2005), Proc. Natl. Acad. Sci. USA, 102, 6867-6872.
[Liu 2004] Liu, Y.; Masson, J.Y.; Shah, R.; O'Regan, P.; West, S.C. RAD51C is required for Holliday Junction processing in mammalian cells (2004), Science, 303, 243-246.
[Cromie 2006] Cromie, G.A.; Hyppa, R.W.; Taylor, A.F.; Zakharyevich, K.; Hunter, N.; Smith, G.R. Single Holliday junctions are intermediates of meiotic recombination (2006), Cell, 127, 1167-1178.
[Osman 2007] Osman, F.; Whitby, M.C. Exploring the roles of Mus81-Eme1/Mms4 at perturbed replication forks (2007), DNA Repair, 6, 1004-1017.
[Shimura 2008] Shimura, T.; Torres, M.J.; Martin, M.M.; Rao, V.A.; Pommier, Y.; Katsura, M.; Miyagawa, K.; Aladjem, M.I. Blooms syndrome helicase and Mus81 are required to induce transient double-strand DNA breaks in response to DNA replication stress (2008), J. Mol. Biol., 375, 1152-1164.
[Macmaster 2006] Macmaster, R.; Sedelnikova, S.; Baker, P.J.; Bolt, E.L.; Lloyd, R.G.; Rafferty, J.B. RusA Holliday junction resolvase: DNA complex structure--insights into selectivity and specificity (2006), Nucleic Acids Res., 34, 5577-5584.
[Ehmsen 2008] Ehmsen, K.T.; Heyer, W.D. Saccharomyces cerevisiae Mus81-Mms4 is a catalytic, DNA structure-selective endonuclease (2008), Nucleic Acids Res., 36, 2182-2195.
[Taylor 2008] Taylor, E.R.; McGowan, C.H. Cleavage mechanism of human Mus81-Eme1 acting on Holliday-junction structures (2008), Proc. Natl. Acad. Sci. USA, 105, 3757-3762.
[BRENDA reference 694344] BRENDA reference 694344 
[Baharoglu 2008] Baharoglu, Z.; Bradley, A.S.; Le Masson, M.; Tsaneva, I.; Michel, B. ruvA Mutants that resolve Holliday junctions but do not reverse replication forks (2008), PLoS Genet., 4, e1000012.
[Blanco 2010] Blanco, M.G.; Matos, J.; Rass, U.; Ip, S.C.; West, S.C. Functional overlap between the structure-specific nucleases Yen1 and Mus81-Mms4 for DNA-damage repair in S. cerevisiae (2010), DNA Repair, 9, 394-402.
[Lilley 2010] Lilley, D.M. The interaction of four-way DNA junctions with resolving enzymes (2010), Biochem. Soc. Trans., 38, 399-403.
[Rass 2010] Rass, U.; Compton, S.A.; Matos, J.; Singleton, M.R.; Ip, S.C.; Blanco, M.G.; Griffith, J.D.; West, S.C. Mechanism of Holliday junction resolution by the human GEN1 protein (2010), Genes Dev., 24, 1559-1569.
[Zhang 2010] Zhang, J.; Mahdi, A.A.; Briggs, G.S.; Lloyd, R.G. Promoting and avoiding recombination: contrasting activities of the Escherichia coli RuvABC Holliday junction resolvase and RecG DNA translocase (2010), Genetics, 185, 23-37.
[Ashton 2011] Ashton, T.M.; Mankouri, H.W.; Heidenblut, A.; McHugh, P.J.; Hickson, I.D. Pathways for Holliday junction processing during homologous recombination in Saccharomyces cerevisiae (2011), Mol. Cell. Biol., 31, 1921-1933.
[Agmon 2011] Agmon, N.; Yovel, M.; Harari, Y.; Liefshitz, B.; Kupiec, M. The role of Holliday junction resolvases in the repair of spontaneous and induced DNA damage (2011), Nucleic Acids Res., 39, 7009-7019.
[Rass 2013] Rass, U. Resolving branched DNA intermediates with structure-specific nucleases during replication in eukaryotes (2013), Chromosoma, 122, 499-515.
[Matos 2014] Matos, J.; West, S.C. Holliday junction resolution: regulation in space and time (2014), DNA Repair, 19, 176-181.
[Amangyeld 2014] Amangyeld, T.; Shin, Y.K.; Lee, M.; Kwon, B.; Seo, Y.S. Human MUS81-EME2 can cleave a variety of DNA structures including intact Holliday junction and nicked duplex (2014), Nucleic Acids Res., 42, 5846-5862.
[Mukherjee 2014] Mukherjee, S.; Wright, W.D.; Ehmsen, K.T.; Heyer, W.D. The Mus81-Mms4 structure-selective endonuclease requires nicked DNA junctions to undergo conformational changes and bend its DNA substrates for cleavage (2014), Nucleic Acids Res., 42, 6511-6522.
[Sarbajna 2014] Sarbajna, S.; West, S.C. Holliday junction processing enzymes as guardians of genome stability (2014), Trends Biochem. Sci., 39, 409-419.
[Lee 2015] Lee, S.H.; Princz, L.N.; Kluegel, M.F.; Habermann, B.; Pfander, B.; Biertuempfel, C. Human Holliday junction resolvase GEN1 uses a chromodomain for efficient DNA recognition and cleavage (2015), eLife, 4, e12256 .
[Zhou 2019] Zhou, R.; Yang, O.; Declais, A.C.; Jin, H.; Gwon, G.H.; Freeman, A.D.J.; Cho, Y.; Lilley, D.M.J.; Ha, T. Junction resolving enzymes use multivalency to keep the Holliday junction dynamic (2019), Nat. Chem. Biol., 15, 269-275 .
[Oelmezer 2016] Oelmezer, G.; Levikova, M.; Klein, D.; Falquet, B.; Fontana, G.A.; Cejka, P.; Rass, U. Replication intermediates that escape Dna2 activity are processed by Holliday junction resolvase Yen1 (2016), Nat. Commun., 7, 13157 .
[Shah 1994] Shah, R.; Bennett, R.J.; West, S.C. Activation of RuvC Holliday junction resolvase in vitro (1994), Nucleic Acids Res., 22, 2490-2497 .